# B2 bradykinin receptor basal promoter, allele BP-58-T (UniProt Q13833, HMDBP10815)

Organism: Homo sapiens
General function: Involved in receptor activity

## Associated metabolites
Bradykinin

## References
PMID 8655154